mboat4 (ZFIN:ZDB-GENE-090421-3)
Organism: Danio rerio
Type: Gene Ontology causal activity model

Annotated activities:
- mboat4 acts causally upstream of or within peptidyl-serine octanoylation [PMID 18443287]
- mboat4 acts causally upstream of or within response to food [PMID 26226634]
- mboat4 has serine O-acyltransferase activity [PMID 18443287]